Cholesterol
Naja atra, Comparative Toxicogenomics Database, MeSH D002784

Effects on cell and tissue processes:
- Cholesterol inhibits the reaction [Sphingomyelins results in decreased phospholipase A2 activity] (PMID 22581333)
